Organism: Escherichia coli K-12 MG1655
Source: EcoCyc 27.1

Reactions in order:
1. L-cysteine => 2-aminoprop-2-enoate + hydrogen sulfide
   part of the overall reaction L-cysteine + H2O => pyruvate + ammonium + hydrogen sulfide
   enzyme: L-cysteine desulfhydrase, encoded by malY (b1622); cofactors: pyridoxal 5'-phosphate; Km L-cysteine 2100 µM; kcat L-cysteine 0.075 /s; evidence: experimental, PMID 16000837, 29592871
   enzyme: L-cysteine desulfhydrase, encoded by cysK (b2414); evidence: experimental, PMID 16000837
   enzyme: L-cysteine desulfhydrase, encoded by tnaA (b3708); evidence: experimental, PMID 12883870
   enzyme: L-cysteine desulfhydrase, encoded by cysM (b2421); evidence: experimental, PMID 16000837, 31617110
   enzyme: L-cysteine desulfhydrase, encoded by metC (b3008); cofactors: pyridoxal 5'-phosphate; Km D-serine 15260 µM, L-serine 1240 µM, L-cysteine 2100 µM, L-cysteine 240 µM; kcat D-serine 1.00167 /s, L-serine 1.15333 /s, L-cysteine 3.2 /s, L-cysteine 0.49 /s, L-cysteine 2.16667 /s; evidence: experimental, PMID 12883870, 8663055, 21958132, 29592871. Note: The optimum pH and temperature for the D-serine dehydratase activity were determined to be 10.0 and 50°C [PMID 29592871].
   enzyme: L-cysteine desulfidase, encoded by cyuA (b4470); inhibited by N-acetyl-L-cysteine (competitive), D-cysteine (competitive), L-homocysteine (competitive), cysteamine (competitive); Km L-cysteine 200 µM; evidence: experimental, PMID 28488255, 27435271, 28607157, 35377168
2. 2-aminoprop-2-enoate => 2-iminopropanoate (spontaneous)
   part of the overall reaction L-cystathionine + H2O => ammonium + pyruvate + L-homocysteine
   enzyme: cystathionine β-lyase, encoded by malY (b1622); cofactors: pyridoxal 5'-phosphate; Km L-cystine 1700 µM; evidence: experimental, PMID 7665481
   enzyme: cystathionine β-lyase, encoded by metC (b3008); cofactors: pyridoxal 5'-phosphate; inhibited by aminoethoxyvinylglycine (competitive), L-cysteine (competitive), trifluoroalanine (irreversible), trifluoroalanine; Km L-cystathionine 390 µM, O-acetyl-L-serine 2180 µM, L-cystathionine 230 µM, L-cystathionine 116 µM, L-cystathionine 40 µM, L-cystathionine 180 µM; kcat L-cystathionine 90 /s, O-acetyl-L-serine 0.28 /s, L-cystathionine 35 /s, L-cystathionine 54.5 /s, L-cystathionine 34.1 /s; evidence: experimental, PMID 3513164, 14171258, 5332398, 7049234, 3307782, 9376370, 19370061, 20014435, 21958132, 23969077, 27474741
3. 2-iminopropanoate + H2O => pyruvate + ammonium (EC 3.5.99.10; spontaneous)
   enzyme: 2-iminobutanoate/2-iminopropanoate deaminase, encoded by ridA (b4243); evidence: computational, PMID 22094463

Genes (7): malY, cysK, tnaA, cysM, metC, cyuA, ridA

Pathway name: L-cysteine degradation II

Identifier: LCYSDEG-PWY
Synonyms: L-cysteine catabolism; L-cysteine degradation
Pathway class: Cysteine Degradation
Linked pathways: L-cysteine -> L-cysteine [out] => L-cysteine [in]
Evidence: experimental
References: PMID 35377168

Summary:
General Background

This route of L-cysteine degradation is shared among bacteria and eukaryotes. Additional mammalian pathways are shown in L-cysteine degradation I and L-cysteine degradation III.

About this pathway

In this pathway L-cysteine degradation is carried out by EC 4.4.1.28 [PMID 9572924]. This enzyme catalyzes the degradation of L-cysteine to pyruvate, ammonia, and hydrogen sulfide [PMID 14907623, 13271322, 12883870, 16000837]. In Escherichia coli, the main enzyme reponsible for this activity is encoded by the cyuA gene. Together with L-cysteine importer these two enzymes for a system that enables the organism to grow with L-cysteine as the sole nitrogen and carbon/energy source [PMID 35377168]. 

CyuA is very oxygen-labile and functions only under anaerobic conditions [PMID 28607157]. Under aerobic conditions other enzymes can catalyze this activity, although it is not their primary function. In addition to tryptophanase (TnaA) and cystathionine-β-lyase (MetC), three additional proteins exhibit L-cysteine desulfhydrase activity: OAS sulfhydrylase A (CysK), OAS sulfhydrylase B (CysM), and the MalY protein.
